PLCB3 (Homo sapiens): relations recorded in Comparative Toxicogenomics Database
This database curates links between chemicals and genes. Its gene-to-gene pairs are inferred by rule, often only because both genes are linked to the same chemical, so the cited papers may not show a direct effect.

PLCB3 has its expression controlled by FGF2 [PMID 37664457].
PLCB3 has its state changed by AQP7 [PMID 11972053, 32406909]; AQP9 [PMID 11972053, 19341753, 32406909]; AS3MT [PMID 28537708, 32406909]; CTSL [PMID 23968587, 32406909]; GSTO1 [PMID 16930657, 32406909]; OGA; PNP [PMID 12928150, 19248796, 32406909]; SLCO1B1 [PMID 16479312, 32406909].
PLCB3 is affected by 2,4-dibromophenyl 2,4,6-tribromophenyl ether [PMID 31675489]; FR900359 [PMID 37730182]; Resveratrol [PMID 18291361]; acrolein [PMID 32699268]; acrylamide [PMID 32763439]; alpha-pinene [PMID 32699268]; aristolochic acid A [PMID 33212167]; arsenite(3-) [PMID 32406909]; bisphenol A [PMID 31675489, 37567409]; caffeine [PMID 35688186]; cobalt dichloride [PMID 19320972]; decabromodiphenyl ether [PMID 31675489]; deguelin [PMID 33512557]; dicrotophos [PMID 28302478]; doxorubicin [PMID 29803840]; enzyme inhibitor [PMID 23301498]; ivermectin [PMID 32959892]; ozone [PMID 32699268]; ribonucleotide; sodium arsenite [PMID 25879800, 30528433, 35314868]; sunitinib [PMID 31533062]; thifluzamide [PMID 33512557]; valproic acid [PMID 29154799]; volatile organic compound [PMID 32699268].
PLCB3 is in a complex with G3BP1; TRPV4.